Unc45a: innate immunity interactions
Curated in InnateDB. Organism: Mus musculus.

- Eed interacts with Unc45a (physical association). coimmunoprecipitation, stem cell, embryo, PMID 24457600; affinity chromatography technology, PMID 24457600